Organism: Pseudomonas aeruginosa PAO1
Location: Cytoplasmic
General function: DNA modification
Specific function: DNA binding, ATP binding, hydrolase activity, endonuclease activity

Protein: hypothetical protein (PA2732)